Candidate Homo sapiens genes, from OCR of the figure and alias matching: TSC2, TSC1, RHEB, MTOR, MDM2, FASN, CTNNB1, TCF4, MYC

Caption: The PI3K/PKB/mTOR signaling pathway regulates cancer cell metabolism. PKB upregulates glycolysis by affecting glucose transporter 1 (GLUT1) and activating hexokinase 2 (HK2) association with the mitochondria. Moreover, PKB regulates de novo fatty acid synthesis and the usage of fatty acid for β-oxidation. It phosphorylates ATP citratelyase (ACL) to supply downstream de novo fatty acid synthesis (). Phosphoinositide 3-kinase (PI3K) and PKB suppress the expression of the β-oxidation enzyme carnitine palmitoyltransferase 1A (CPT1A), suppressing β-oxidation and impairing mitochondria. mTOR, a downstream effector of the PI3K/PKB pathway, is regulated by AMP-activated protein kinase (AMPK; the cellular energy sensor), the tuberous sclerosis 1 & 2 (TSC1/TSC2) complex, and Ras homolog enriched in brain (RHEB). Most importantly, mTOR is an upstream activator of HIF-1α in cancer cells (), which is a subunit of a transcription factor that upregulates the expression of nearly all of the genes involved in the glycolytic pathway (See details in the text (Section 1-4-1)). Arrows represent stimulation/activation, and ends represent inhibition.
Paper: Targeting Cancer Metabolism - Revisiting the Warburg Effects. Quangdon Tran, et al. Toxicol Res. 2016 Jul;32(3):177-193. PMC4946416, F1
Pathway figure: PI3K/PKB/mTOR signaling pathway regulates cancer cell metabolism
